Exon junction subcomplex magoh-y14
Organism: Mus musculus
Complex Portal accession: CPX-638
Also called: Magoh-Y14 complex; MGN-RBM8A complex; Y14-Magoh complex
Assembly: Heterodimer

Component of the exon-junction complex (EJC, CPX-635) that is formed in the nucleus and exported to the cytoplasm as part of the mature messenger ribonucleoprotein particle. Binding of the EJC key regulator Pym1 (Q8CHP5) to Magoh-Y14 in the cytoplasm triggers disassembly of the EJC. Magoh-Y14 complex remains bound in the same position on the spliced mRNA and requires translation of the mRNA for removal. When interacting with Pym1, associates with mRNA-degradation factors, including the mRNA-decapping complex and exoribonucleases and may play a role in preventing mRNA degradation during mRNA biogenesis. This complex itself does not bind RNA. Binding to Ipo13 (Q8K0C1) leads to import back into the nucleus prior to reassembly of the EJC.

Properties: The conserved RNA binding surface of Y14 is entirely occluded by the helical face of Magoh in the complex.

Gene Ontology: cytosol (GO:0005829); nucleus (GO:0005634); exon-exon junction subcomplex mago-y14 (GO:1990501); regulation of mRNA processing (GO:0050684); mRNA binding (GO:0003729)

Components:
- Magoh (Protein mago nashi homolog, UniProt P61327), 1 copy
- Rbm8a (RNA-binding protein 8A, UniProt Q9CWZ3), 1 copy

Evidence: biological system reconstruction evidence based on orthology evidence used in manual assertion (ECO:0005544)
References: PMID 23115303, PMID 12781131, PMID 21289489